One subsystem of Parageobacillus thermoglucosidasius NCIMB 11955 genome-scale model (BioModels BIOMD0000001084), a genome-scale metabolic model of Parageobacillus thermoglucosidasius: 31 reactions and 33 genes.

- L-Aspartate + H+ => CO2 + beta-Alanine in the cytosol. L-aspartate 1-carboxy-lyase (beta-alanine-forming) (EC 4.1.1.15, 4.1.1.11), encoded by RTMO03562 or RTMO04306 or RTMO03561.
- 2-Oxoglutarate + beta-Alanine => 3-Oxopropanoate + L-Glutamate in the cytosol. beta-alanine:2-oxoglutarate aminotransferase (EC 2.6.1.19, 2.6.1.55), encoded by RTMO01695 or RTMO01698.
- CoA + 3-Oxopropanoate + NAD+ => CO2 + Acetyl-CoA + NADH in the cytosol. 3-Oxopropanoate:NAD+ oxidoreductase (decarboxylating, CoA-acetylating) (EC 1.2.1.18), encoded by RTMO01648 or RTMO01382.
- CoA + 3-Oxopropanoate + NADP+ => CO2 + Acetyl-CoA + NADPH in the cytosol. 3-Oxopropanoate:NADP+ oxidoreductase (decarboxylating, CoA-acetylating) (EC 1.2.1.18), encoded by RTMO01648 or RTMO01382.
- ATP + (R)-Pantoate + beta-Alanine => Pyrophosphate + AMP + Pantothenate + H+ in the cytosol. (R)-Pantoate:beta-alanine ligase (AMP-forming) (EC 6.3.2.1), encoded by RTMO04194.
- H2O + NAD+ + Acetaldehyde => Acetate + NADH + 2 H+ in the cytosol. Acetaldehyde:NAD+ oxidoreductase (EC 1.2.1.3), encoded by RTMO02613 or RTMO03923 or RTMO02577 or RTMO02625 or RTMO03151 or RTMO00551 or RTMO01884.
- NADPH + H+ + Uracil => 5,6-Dihydrouracil + NADP+ in the cytosol. 5,6-Dihydrouracil:NADP+ oxidoreductase (EC 1.3.1.2), encoded by RTMO01370 or RTMO01509 or RTMO01368 or RTMO01510.
- H2O + 5,6-Dihydrouracil <=> 3-Ureidopropionate in the cytosol. 5,6-Dihydrouracil amidohydrolase (EC 3.5.2.2), encoded by RTMO01371.
- H2O + 3-Ureidopropionate + H+ => Ammonium + CO2 + beta-Alanine in the cytosol. N-Carbamoyl-beta-alanine amidohydrolase (EC 3.5.1.6), encoded by RTMO01367.
- Butanoyl-CoA + FAD => Crotonoyl-CoA + FADH2 in the cytosol. butanoyl-CoA:electron-transfer flavoprotein 2,3-oxidoreductase (EC 1.3.8.1), encoded by RTMO02304 or RTMO01260 or RTMO00865 or RTMO01925.
- H2O + Crotonoyl-CoA + 3 H+ => 3-Hydroxybutanoyl-CoA in the cytosol. enoyl-CoA hydratase (EC 4.2.1.17), encoded by RTMO02614 or RTMO01440 or RTMO02615 or RTMO02306.
- (S)-3-Hydroxybutanoyl-CoA <=> H2O + Crotonoyl-CoA in the cytosol. (S)-3-hydroxybutanoyl-CoA hydro-lyase (EC 4.2.1.17), encoded by RTMO05997.
- Palmitoyl-CoA + FAD <=> trans-Hexadec-2-enoyl-CoA + FADH2 in the cytosol. palmitoyl-CoA:electron-transfer flavoprotein 2,3-oxidoreductase (EC 1.3.3.6, 1.3.8.7, 1.3.8.8, 1.3.8.9, 1.3.99.-), encoded by RTMO01260 or RTMO02304 or RTMO00865 or RTMO04474 or RTMO01925.
- (S)-3-Hydroxyhexadecanoyl-CoA <=> H2O + trans-Hexadec-2-enoyl-CoA in the cytosol. (S)-3-Hydroxyhexadecanoyl-CoA hydro-lyase (EC 4.2.1.17, 4.2.1.74), encoded by RTMO01440 or RTMO02306 or RTMO02614 or RTMO02615.
- H2O + NAD+ + D-Glyceraldehyde <=> D-Glycerate + NADH + 2 H+ in the cytosol. D-Glyceraldehyde:NAD+ oxidoreductase (EC 1.2.1.3), encoded by RTMO02625 or RTMO02613 or RTMO01884 or RTMO03151 or RTMO00551 or RTMO03923 or RTMO02577.
- H2O + 4-Aminobutanal + NADP+ => 4-Aminobutanoate + NADPH + 2 H+ in the cytosol. 4-Aminobutyraldehyde:NAD+ oxidoreductase (EC 1.2.1.3), encoded by RTMO03923 or RTMO02577 or RTMO02613 or RTMO03151 or RTMO02625 or RTMO01884 or RTMO00551.
- 2-Oxoglutarate + 4-Aminobutanoate => Succinate semialdehyde + L-Glutamate in the cytosol. 4-aminobutanoate:2-oxoglutarate aminotransferase (EC 2.6.1.19), encoded by RTMO01695 or RTMO01698.
- H2O + NAD+ + 4-Aminobutanal => 4-Aminobutanoate + NADH + 2 H+ in the cytosol. 4-aminobutyraldehyde:NAD+ oxidoreductase (EC 1.2.1.19, 1.2.1.3, 1.2.1.-), encoded by RTMO02577 or RTMO03535 or RTMO02613 or RTMO03923 or RTMO01884 or RTMO02625 or RTMO03151 or RTMO01301 or RTMO00551.
- FAD + Octanoyl-CoA <=> trans-Oct-2-enoyl-CoA + FADH2 in the cytosol. octanoyl-CoA:electron-transfer flavoprotein 2-oxidoreductase (EC 1.3.3.6, 1.3.8.7, 1.3.8.8, 1.3.99.-), encoded by RTMO01260 or RTMO01925 or RTMO02304 or RTMO04474 or RTMO00865.
- (S)-Hydroxyoctanoyl-CoA <=> H2O + trans-Oct-2-enoyl-CoA in the cytosol. (S)-Hydroxyoctanoyl-CoA hydro-lyase (EC 4.2.1.17, 4.2.1.74), encoded by RTMO02614 or RTMO02306 or RTMO02615 or RTMO01440.
- FAD + Lauroyl-CoA <=> FADH2 + 2-trans-Dodecenoyl-CoA in the cytosol. lauroyl-CoA:electron-transfer flavoprotein 2,3-oxidoreductase (EC 1.3.3.6, 1.3.8.7, 1.3.8.8, 1.3.99.-), encoded by RTMO01260 or RTMO02304 or RTMO00865 or RTMO04474 or RTMO01925.
- (S)-3-Hydroxydodecanoyl-CoA <=> H2O + 2-trans-Dodecenoyl-CoA in the cytosol. (S)-3-Hydroxydodecanoyl-CoA hydro-lyase (EC 4.2.1.17, 4.2.1.74), encoded by RTMO02614 or RTMO02615 or RTMO02306 or RTMO01440.
- H2O + (S)-Methylmalonate semialdehyde + NAD+ => Methylmalonate + NADH + H+ in the cytosol. (S)-Methylmalonate semialdehyde:NAD+ oxidoreductase (EC 1.2.1.3), encoded by RTMO03151 or RTMO00551 or RTMO03923 or RTMO02577 or RTMO02625 or RTMO02613 or RTMO01884.
- FAD + Tetradecanoyl-CoA <=> trans-Tetradec-2-enoyl-CoA + FADH2 in the cytosol. tetradecanoyl-CoA:electron-transfer flavoprotein 2,3-oxidoreductase (EC 1.3.3.6, 1.3.8.7, 1.3.8.8, 1.3.8.9, 1.3.99.-), encoded by RTMO02304 or RTMO00865 or RTMO01260 or RTMO01925 or RTMO04474.
- (S)-3-Hydroxytetradecanoyl-CoA <=> H2O + trans-Tetradec-2-enoyl-CoA in the cytosol. (S)-3-Hydroxytetradecanoyl-CoA hydro-lyase (EC 4.2.1.17, 4.2.1.74), encoded by RTMO02614 or RTMO01440 or RTMO02306 or RTMO02615.
- (S)-2-Methylbutanoyl-CoA + FAD <=> FADH2 + 3 H+ + 2-Methylbut-2-enoyl-CoA in the cytosol. (S)-2-methylbutanoyl-CoA:acceptor 2,3-oxidoreductase (EC 1.3.8.1, 1.3.8.7, 1.3.99.12), encoded by RTMO01260 or RTMO01925.
- (2S,3S)-3-Hydroxy-2-methylbutanoyl-CoA => H2O + 2-Methylbut-2-enoyl-CoA in the cytosol. (2S,3S)-3-Hydroxy-2-methylbutanoyl-CoA hydro-liase (EC 4.2.1.17), encoded by RTMO02614 or RTMO02615 or RTMO02306 or RTMO01440.
- (S)-Hydroxydecanoyl-CoA + 3 H+ <=> trans-Dec-2-enoyl-CoA + H2O in the cytosol. (S)-Hydroxydecanoyl-CoA hydro-lyase (EC 4.2.1.17, 4.2.1.74), encoded by RTMO02306 or RTMO01440 or RTMO02614 or RTMO02615.
- Decanoyl-CoA + FAD + 3 H+ <=> trans-Dec-2-enoyl-CoA + FADH2 in the cytosol. decanoyl-CoA:electron-transfer flavoprotein 2,3-oxidoreductase (EC 1.3.3.6, 1.3.8.7, 1.3.8.8, 1.3.99.-), encoded by RTMO01260 or RTMO02304 or RTMO04474 or RTMO01925 or RTMO00865.
- (S)-Hydroxyhexanoyl-CoA <=> H2O + trans-Hex-2-enoyl-CoA in the cytosol. (S)-Hydroxyhexanoyl-CoA hydro-lyase (EC 4.2.1.17, 4.2.1.74), encoded by RTMO01440 or RTMO02614 or RTMO02306 or RTMO02615.
- Hexanoyl-CoA + FAD <=> trans-Hex-2-enoyl-CoA + FADH2 in the cytosol. hexanoyl-CoA:electron-transfer flavoprotein 2,3-oxidoreductase (EC 1.3.3.6, 1.3.8.1, 1.3.8.7, 1.3.8.8, 1.3.99.-), encoded by RTMO01260 or RTMO04474 or RTMO01925 or RTMO02304 or RTMO00865.

Genes: RTMO03562, RTMO04306, RTMO03561, RTMO01648, RTMO01382, RTMO02613, RTMO03923, RTMO02577, RTMO02625, RTMO03151, RTMO00551, RTMO01884, RTMO01367, RTMO01695, RTMO01698, RTMO01370, RTMO01509, RTMO01368, RTMO01510, RTMO02304, RTMO01260, RTMO00865, RTMO01925, RTMO04474, RTMO01371, RTMO04194, RTMO03535, RTMO01301, RTMO02614, RTMO02615, RTMO02306, RTMO01440, RTMO05997

Subsystem: 00410 - beta-Alanine metabolism